styrene-oxide isomerase
KEGG reaction R02615

Equation:
Styrene oxide <=> Phenylacetaldehyde

Compounds:
- Phenylacetaldehyde (C00601, C8H8O)
- Styrene oxide (C02083, C8H8O)

Substrate-product pairs:
- Phenylacetaldehyde / Styrene oxide (RC00758)

Enzymes:
- styrene-oxide isomerase (EC 5.3.99.7)

Cross-references:
- RHEA: 21607
